Pathway figure: Melanoma: New Insights and New Therapies
Paper: Melanoma: New Insights and New Therapies. Vasiliki A. Nikolaou, et al. J Invest Dermatol. 2012 Mar;132(3 0 2):854-863. PMC3759013, F1
Candidate Homo sapiens genes, from OCR of the figure and alias matching: KIT, ME1, NRAS, GNAQ, PTEN, BRAF, AKT3, MTOR, BCL2

Caption: Activation of the receptor tyrosine kinase (RTK)-NRAS-BRAF-MEK-ERK signaling stream is central in a large proportion of melanomas (mels), with BRAF and NRAS being the most commonly activated oncogenes. Upstream of RAS, KIT is amplified or activated in a substantial fraction of melanomas from acral, mucosal (muc), and chronic sun-damaged (CSD) sites. Stimulation of the phosphatidylinositol 3-kinase (PI3K) pathway also occurs in melanomas either through loss of PTEN or activation of AKT3. In addition, GNAQ and GNA11, which encode G-α proteins, are preferentially mutated in ocular melanomas. Downstream effectors of the activated signaling network lead to increased transcription of survival genes by transcription factors and heightened prosurvival signals in the mitochondria (Mito) via regulation of apoptotic proteins (red, proapoptotic; green, prosurvival). In the nucleus, epigenetic silencing of tumor suppressor genes occurs through DNA methylation and/or histone acetylation, which are mediated by DNA methyltransferase (DNMT) and histone deactylase (HDAC), respectively. Targeted agents listed in the light purple boxes inhibit the central pathogenetic pathways at specific points of action and potentially have a therapeutic impact on melanoma. Ac, acetylation (of Histone, Hi); cut, cutaneous; Me, methylation (of DNA); TF, transcription factor.
